iSF_1195: Unassigned
Organism: Shigella flexneri 2a str. 301
24 reactions and 29 genes.

1. Aconitate isomerase (spontaneous), EC 5.3.3.7
   Trans-Aconitate ⇌ Cis-Aconitate  (cytosol)
   Genes: none (spontaneous)
   Rhea 17266, 17268; KEGG R02244; MetaNetX MNXR95382

2. Trans-aconitate methyltransferase, EC 2.1.1.144
   Trans-Aconitate + S-Adenosyl-L-methionine → E-3-carboxy-2-pentenedioate 6-methyl ester + S-Adenosyl-L-homocysteine  (cytosol)
   Genes: SF1576
   Rhea 14971, 14970; KEGG R05763; MetaNetX MNXR95383

3. Apolipoprotein N-acyltransferase (phosphatidylethanolamine, periplasm)
   Applipoprotein + Phosphatidylethanolamine (dihexadecanoyl, n-C16:0) → 2-Acyl-sn-glycero-3-phosphoethanolamine (n-C16:0) + Lipoprotein  (periplasm)
   Genes: lnt [SF0625] and lpp [SF1706]
   MetaNetX MNXR95782

4. Apolipoprotein N-acyltransferase (phosphatidylglycerol, periplasm)
   Applipoprotein + Phosphatidylglycerol (dihexadecanoyl, n-C16:0) → 2-Acyl-sn-glycero-3-phosphoglycerol (n-C16:0) + Lipoprotein  (periplasm)
   Genes: lnt [SF0625] and lpp [SF1706]
   MetaNetX MNXR95784

5. Catalase, EC 1.11.1.21, 1.11.1.6
   2 Hydrogen peroxide → 2 H2O + O2  (cytosol)
   Genes: katE [SF1496] or katG [SF4020]
   Rhea 20309, 20310; KEGG R00009; MetaNetX MNXR96455 Closed in the default model.

6. Carbamate kinase, EC 2.7.2.2
   ATP + CO2 + Ammonium ⇌ ADP + Carbamoyl phosphate + 2 H+  (cytosol)
   Genes: arcC [SF0452]
   Rhea 10154, 10152; KEGG R00150; MetaNetX MNXR96482

7. Cyanide sulfurtransferase, EC 2.8.1.1
   Hydrogen cyanide + Thiosulfate → H+ + Sulfite + Thiocyanate  (cytosol)
   Genes: glpE [SF3447]
   Rhea 16883, 16884; KEGG R01931; MetaNetX MNXR138187

8. DsbA protein reoxidation reaction (aerobic)
   Periplasmic protein disulfide isomerase I (reduced) [periplasm] + Ubiquinone-8 [cytosol] → Periplasmic protein disulfide isomerase I (oxidized) [periplasm] + Ubiquinol-8 [cytosol]
   Genes: dsbA [SF3931] and dsbB [SF1174]
   MetaNetX MNXR97791

9. DsbA protein reoxidation reaction (anaerobic)
   Periplasmic protein disulfide isomerase I (reduced) [periplasm] + Menaquinone 8 [cytosol] → Periplasmic protein disulfide isomerase I (oxidized) [periplasm] + Menaquinol 8 [cytosol]
   Genes: dsbA [SF3931] and dsbB [SF1174]
   MetaNetX MNXR97792

10. DsbC:glutathione thiotransferase
   Protein disulfide isomerase II (oxidized) + 2 Reduced glutathione → Protein disulfide isomerase II (reduced) + Oxidized glutathione  (periplasm)
   Genes: dsbC [SF2879]
   MetaNetX MNXR97793

11. DsbD reductase
   Fused thiol:disulfide interchange protein (oxidized) + Reduced thioredoxin → Fused thiol:disulfide interchange protein (reduced) + Oxidized thioredoxin  (cytosol)
   Genes: (dipZ [SF4290] and trxC [SF2644]) or (dipZ [SF4290] and trxA [SF3854])
   MetaNetX MNXR97794

12. DsbG:glutathione thiotransferase
   Periplasmic disulfide isomerase/thiol-disulphide oxidase (oxidized) + 2 Reduced glutathione → Periplasmic disulfide isomerase/thiol-disulphide oxidase (reduced) + Oxidized glutathione  (periplasm)
   Genes: dsbG [SF0523]
   MetaNetX MNXR97795

13. Flavodoxin reductase (NADPH)
   2 Flavodoxin semi oxidized + NADPH → 2 Flavodoxin reduced + H+ + NADP+  (cytosol)
   Genes: (fldA [SF0609] and fpr [SF4002]) or (fldB [SF2881] and fpr [SF4002])
   MetaNetX MNXR99599

14. Glutaredoxin reductase, EC 1.8.4.2
   Glutaredoxin (oxidized) + 2 Reduced glutathione → Glutaredoxin (reduced) + Oxidized glutathione  (cytosol)
   Genes: grxB [SF1070] or grxC [SF3649] or ydhD [SF1682] or grxA [SF0802]
   MetaNetX MNXR100431

15. Glutathione peridoxase, EC 1.11.1.9
   2 Reduced glutathione + Hydrogen peroxide → Oxidized glutathione + 2 H2O  (cytosol)
   Genes: btuE [SF1521]
   Rhea 16833, 16836; KEGG R00274; MetaNetX MNXR100446

16. HCO3 equilibration reaction, EC 4.2.1.1
   CO2 + H2O ⇌ H+ + Bicarbonate  (cytosol)
   Genes: yadF [SF0123]
   Rhea 10749, 10748; KEGG R10092, R00132; MetaNetX MNXR100482

17. Oxamate transcarbamoylase, EC 2.1.3.5
   Oxalureate + Phosphate → Carbamoyl phosphate + Oxamate  (cytosol)
   Rhea 22986, 22985; KEGG R02937; MetaNetX MNXR102236

18. Phosphonate hydrogenase (periplasm)
   H2O + Phosphonate → Hydrogen + Phosphate  (periplasm)
   Genes: phoA [SF0230]
   Rhea 29453, 29454; MetaNetX MNXR103149

19. Selenophosphate synthase, EC 2.7.9.3
   ATP + H2O + Selenide → AMP + Phosphate + Selenophosphate  (cytosol)
   Genes: selD [SF1459]
   Rhea 18740, 18739; KEGG R03595; MetaNetX MNXR104322

20. Superoxide dismutase, EC 1.15.1.1
   2 H+ + 2 Superoxide anion → Hydrogen peroxide + O2  (cytosol)
   Genes: sodA [SF3985] or sodB [SF1684]
   Rhea 20696, 20699; KEGG R00275; MetaNetX MNXR104498 Closed in the default model.

21. Superoxide dismutase, EC 1.15.1.1
   2 H+ + 2 Superoxide anion → Hydrogen peroxide + O2  (periplasm)
   Genes: sodC [SF1673]
   Rhea 20696, 20699; KEGG R00275; MetaNetX MNXR104498 Closed in the default model.

22. Hydrogen peroxide reductase (thioredoxin), EC 1.11.1.15, 1.11.1.16
   Hydrogen peroxide + Reduced thioredoxin → 2 H2O + Oxidized thioredoxin  (cytosol)
   Genes: (bcp [SF2523] and trxA [SF3854]) or (bcp [SF2523] and trxC [SF2644]) or btuE [SF1521]
   MetaNetX MNXR104815

23. Uricase, EC 1.7.3.3
   2 H2O + O2 + Urate → Allantoin + CO2 + Hydrogen peroxide  (cytosol)
   Rhea 30654, 30652; MetaNetX MNXR105159

24. Flavodoxin reductase (NADPH), EC 1.19.1.1
   Flavodoxin (oxidized) - obsolete + H+ + NADPH → Flavodoxin (reduced) - obsolete + NADP+  (cytosol)
   Genes: (fldA [SF0609] and fpr [SF4002]) or (fldB [SF2881] and fpr [SF4002])
   KEGG R11485; MetaNetX MNXR99598